2,2',4,4'-tetrahydroxybenzophenone
Pimephales promelas, Comparative Toxicogenomics Database, MeSH C035476

Interactions in context:
- 2,2',4,4'-tetrahydroxybenzophenone binds to and results in increased activity of ER protein (PMID 18992764)
